iAM_Pf480: Fatty Acid Degradation
Organism: Plasmodium falciparum 3D7
1 reaction and 14 genes.
The model file names no subsystems; reactions are grouped by the subsystem or pathway that their identifiers have in BiGG, VMH, KEGG or MetaCyc, so a group may be only a fragment of its pathway.

reaction | equation | compartment | EC | gene rule | PMID
FACOAL140: Fatty acid  CoA ligase  tetradecanoate | ATP + Coenzyme A + Tetradecanoate (n-C14:0) => AMP + Diphosphate + Tetradecanoyl-CoA (n-C14:0CoA) | cytosol | - | ACS4 or ACS5 or PF3D7_1477900 or ACS1a or ACS9 or ACS8 or ACS2 or ACS6 or ACS10 or ACS12 or ACS11 or ACS3 or ACS7 or PF3D7_0605900 | -